Organism: Homo sapiens

Regulation collected from pathway and interaction resources:
1. CDK1 (Cyclin-dependent kinase 1) acts on [this gene product] [HPRD, HPRD-phos, PhosphoPoint, PhosphoSite, SIGNOR, iPTMnet, phosphoELM; PMID 15030318, 18669648, 18767875, 19413330, 19651622, 20068231]
2. CDK2 (Cyclin-dependent kinase 2) acts on [this gene product] [HPRD, HPRD-phos, PhosphoPoint, PhosphoSite, SIGNOR, iPTMnet, phosphoELM; PMID 15030318, 18669648, 18767875, 19413330, 19651622, 20068231]
3. CDK5 (Cyclin-dependent kinase 5) acts on [this gene product] [HPRD, HPRD-phos, PhosphoPoint, PhosphoSite, iPTMnet, phosphoELM; PMID 15030318, 18669648, 18767875, 19413330, 19651622, 20068231]
4. STAT3 (Signal transducer and activator of transcription 3) inhibits [this gene product] [Adhesome, BioGRID, HPRD, SPIKE; PMID 12359225, 18948751, 35091679, 15588985, 16189514]
5. EGFR (Epidermal growth factor receptor) acts on [this gene product] [BioGRID, HPRD, PhosphoPoint; PMID 11514572, 15588985, 9488479]
6. INSR (Insulin receptor) acts on [this gene product] [Adhesome, HPRD, PhosphoPoint; PMID 12612081, 15192089, 15588985]
7. JAK1 (Tyrosine-protein kinase JAK1) acts on [this gene product] [HPRD, PhosphoPoint; PMID 11909529, 15588985]
8. JAK3 (Tyrosine-protein kinase JAK3) acts on [this gene product] [HPRD, PhosphoPoint; PMID 11909529, 15588985]
9. PDGFRB (Platelet-derived growth factor receptor beta) acts on [this gene product] [HPRD, PhosphoPoint; PMID 14966296, 15588985]
10. SHC1 (SHC-transforming protein 1) inhibits [this gene product] [Adhesome, HPRD; PMID 9488479, 15588985]
11. ITGA1 (Integrin alpha-1) activates [this gene product] [Adhesome, HPRD, Wang; PMID 15592458]
12. ITGA5 (Integrin alpha-5) activates [this gene product] [Adhesome, Wang; PMID 15592458]
13. SRC (Proto-oncogene tyrosine-protein kinase Src) inhibits [this gene product] [Adhesome, HPRD, PhosphoPoint; PMID 15696169]
14. Signalling regulators without a cited paper, each activates [this gene product]: ITGA10, ITGA11, ITGA2, ITGA2B, ITGA3, ITGA4, ITGA6, ITGA7, ITGA8, ITGA9, ITGAD, ITGAE, ITGAL, ITGAM, ITGAV, ITGAX [Wang]
15. AR (Androgen receptor) regulates transcription of [this gene product] [HTRIdb; PMID 20610535]
16. FOXP3 (Forkhead box protein P3) regulates transcription of [this gene product] [HTRIdb; PMID 20554955]
17. hsa-miR-210-3p targets the mRNA of [this gene product] [miRTarBase; PMID 23579275]
18. Phosphorylation at Ser304 by CDK1 [HPRD, KEA, PhosphoSite, SIGNOR, phosphoELM; PMID 15030318, 18669648, 18767875, 19413330, 19651622, 20068231]; CDK2 [HPRD, KEA, PhosphoSite, SIGNOR, phosphoELM; PMID 15030318, 18669648, 18767875, 19413330, 19651622, 20068231]; CDK5 [HPRD, KEA, PhosphoSite, phosphoELM; PMID 15030318, 18669648, 18767875, 19413330, 19651622, 20068231]
19. Binding partners, no direction known: KPNB1 [HPRD, InnateDB; PMID 9261175]

Intercellular roles and location: intracellular, transmembrane, transmembrane predicted
NetPath pathways: Prolactin
SignaLink pathways: JAK/STAT; Receptor tyrosine kinase

Target: PTPN2
Identifier: P17706
Protein name: Tyrosine-protein phosphatase non-receptor type 2